Sco-GEM: penicillin breakdown
Organism: Streptomyces coelicolor A3(2)
1 reaction and 2 genes.
The model file names no subsystems; reactions are grouped by the subsystem or pathway that their identifiers have in BiGG, VMH, KEGG or MetaCyc, so a group may be only a fragment of its pathway.

reaction | equation | compartment | EC | gene rule | PMID
PENAM: Penicillin amidohydrolase | H2O + Penicillin G <=> 6-Aminopenicillanate + Phenylacetic acid | cytoplasm | 3.5.1.11 | SCO3184 or SCO4049 | -

Genes: SCO3184, SCO4049